Ligand: nemtabrutinib
Type: synthetic organic

Targets:
BLK proto-oncogene, Src family tyrosine kinase [BLK] (inhibitor, inhibition; pIC50 8.0; human; PMID 30093506)
BMX non-receptor tyrosine kinase [BMX] (inhibitor, inhibition; pIC50 8.3; human; PMID 30093506)
Bruton tyrosine kinase [BTK] (inhibitor, inhibition; pIC50 8.6; human; PMID 30093506)
tec protein tyrosine kinase [TEC] (inhibitor, inhibition; pIC50 8.2; human; PMID 30093506)
YES proto-oncogene 1, Src family tyrosine kinase [YES1] (inhibitor, inhibition; pIC50 8.4; human; PMID 30093506)